# hsa-miR-3686

Organism: Mus musculus
Source: miRTarBase
Content: experimentally tested microRNA to target interactions; genes are those of the organism named

Weak evidence from HITS-CLIP聽, PMID 24038734 (1):
Ddit4
